Reaction: all-trans-retinoate (MNXM1364381) = 13-cis-retinoate (MNXM58377)
Mass and charge balanced.
Compounds:
- all-trans-retinoate (MNXM1364381; chebi:35291), C20H27O2, charge -1, SMILES CC1=C(/C=C/C(C)=C/C=C/C(C)=C/C(=O)[O-])C(C)(C)CCC1
- 13-cis-retinoate (MNXM58377; chebi:169952), C20H27O2, charge -1, SMILES CC1=C(/C=C/C(C)=C/C=C/C(C)=C\C(=O)[O-])C(C)(C)CCC1

The same reaction in each source database:
- BiGG: 13-cis-retinoate = Retinoate
- VMH: all-trans-retinoate => 13-cis-retinoate

Names: 13-cis-retinoic acid isomerase; RE2659

Source identifiers: BiGG RAI3, BiGG RE2659R, VMH RAI3, VMH RE2659R
MetaNetX MNXR103424
